MAP4
Organism: Homo sapiens
Identifier: P27816
Protein name: Microtubule-associated protein 4

Regulation collected from pathway and interaction resources:
- MARK1 (Serine/threonine-protein kinase MARK1) inhibits MAP4 [HPRD, HPRD-phos, PhosphoPoint, PhosphoSite, SIGNOR, SPIKE, iPTMnet, phosphoELM; PMID 17693683, 18212344, 18452278, 18669648, 18707149, 18767875, 19415658, 19651622, 20058876, 20068231, 20166139, 8631898, 17081983, 10542369]
- CDK1 (Cyclin-dependent kinase 1) inhibits (majority of sources) or activates MAP4 [HPRD, HPRD-phos, NetworKIN, PhosphoPoint, PhosphoSite, SIGNOR, Wang, iPTMnet, phosphoELM; PMID 11683421, 19415658, 19664995, 19691289, 20068231, 9398320, 15216889, 17570479, 10791892]
- MAPK14 (Mitogen-activated protein kinase 14) acts on MAP4 [NetworKIN, PhosphoSite; PMID 17570479, 25746230, 9398320]
- MARK4 (MAP/microtubule affinity-regulating kinase 4) acts on MAP4 [HPRD, PhosphoPoint, PhosphoSite, SPIKE, phosphoELM; PMID 14594945, 16189514]
- ATM (Serine-protein kinase ATM) acts on MAP4 [SPIKE; PMID 17525332]
- CHEK1 (Serine/threonine-protein kinase Chk1) inhibits MAP4 [HPRD, PhosphoSite, SIGNOR, iPTMnet, phosphoELM; PMID 36991467]
- TTK (Dual specificity protein kinase TTK) inhibits MAP4 [PhosphoSite, SIGNOR; PMID 31253867]
- Signalling regulators without a cited paper, each acts on MAP4: MARK2, MARK3 [HPRD, PhosphoSite, phosphoELM]
- TP53 (Cellular tumor antigen p53) represses transcription of MAP4 [ExTRI, GEREDB, RegNetwork, TFactS, TRED, TRRUST, DoRothEA confidence A; PMID 10446979, 10521394, 10990460, 19411072, 8956998]
- AR (Androgen receptor) regulates transcription of MAP4 [HTRIdb; PMID 20610535]
- Phosphorylation at Ser431 by CDK1 [HPRD, KEA; PMID 11683421, 15216889, 9398320, 20068231]
- Phosphorylation at Thr521 by CHEK1 [SIGNOR; PMID 36991467]
- Phosphorylation at Ser522 by CDK1 [KEA; PMID 11683421, 15216889, 9398320]
- Phosphorylation at Ser663 by MARK1 [KEA; PMID 8631898]
- Phosphorylation at Ser696 by CDK1 [HPRD, KEA, PhosphoSite, SIGNOR, phosphoELM; PMID 11683421, 20068231, 9398320, 15216889, 17570479, 10791892]; MAPK14 [PhosphoSite]
- Phosphorylation at Ser787 by CDK1 [HPRD, KEA, PhosphoSite, SIGNOR, phosphoELM; PMID 11683421, 19415658, 19664995, 19691289, 20068231, 9398320, 15216889, 17570479, 10791892]; MAPK14 [PhosphoSite]
- Phosphorylation at Thr892 by CDK1 [PhosphoSite]
- Phosphorylation at Thr901 by CDK1 [PhosphoSite]
- Phosphorylation at Thr917 by CDK1 [HPRD, PhosphoSite]
- Phosphorylation at Thr925 by CHEK1 [HPRD, PhosphoSite, phosphoELM]
- Phosphorylation at Thr927 by TTK [PhosphoSite, SIGNOR; PMID 31253867]
- Phosphorylation at Ser928 by MARK1 [HPRD, KEA, PhosphoSite, SIGNOR; PMID 18767875, 20058876, 20068231, 20166139, 8631898]; TTK [PhosphoSite, SIGNOR; PMID 31253867]
- Phosphorylation at Ser941 by MARK1 [HPRD, KEA, PhosphoSite, SIGNOR, phosphoELM; PMID 18669648, 20068231, 20166139, 8631898]; MARK3 [HPRD, PhosphoSite, phosphoELM]; MARK2 [HPRD, PhosphoSite, phosphoELM]; MARK4 [HPRD, PhosphoSite, phosphoELM]
- Phosphorylation at Ser1073 by MARK1 [HPRD, KEA, PhosphoSite, SIGNOR, phosphoELM; PMID 17693683, 18212344, 18452278, 18669648, 18707149, 19415658, 19651622, 20068231, 20166139, 8631898, 17081983]; MARK3 [HPRD, PhosphoSite, phosphoELM]; MARK2 [HPRD, PhosphoSite, phosphoELM]; MARK4 [HPRD, PhosphoSite, phosphoELM]
- Binding partners, no direction known: ENO2 [HPRD, SPIKE; PMID 16169070]; NCK1 [DOMINO, SPIKE; PMID 17474147]; PIK3R1 [DOMINO, SPIKE; PMID 17474147]; PLCG1 [DOMINO, InnateDB, SPIKE; PMID 17474147]

Intercellular roles and location: intracellular